A KEGG ortholog group

Name of this ortholog: transmembrane protein 204
KEGG ortholog K28808
Symbol: TMEM204, CLP24

Genes in model organisms
- Homo sapiens (human): TMEM204
- Rattus norvegicus (rat): Tmem204
